C1b-C1b:N4y+*-*+O1a:C1c-C1c
KEGG reaction class RC00591 (atom-type changes at the reaction centre, the different atoms and the matched atoms)

[Substrate-product pairs]
- L-Serine / 3-(Pyrazol-1-yl)-L-alanine
- Riboflavin / Ribitol

[Reactions]
- Riboflavin + H2O <=> Ribitol + Lumichrome (R01732)
- L-Serine + Pyrazole <=> 3-(Pyrazol-1-yl)-L-alanine + H2O (R02378)

[Pathways]
- Riboflavin metabolism (rn00740)
